Renin Receptor (Renin receptor, ATP6AP2, UniProt O75787)

Organism: Homo sapiens

Reactions it takes part in
Renin Receptor => Transforming growth factor beta; catalysed by Mitogen-activated protein kinase 3, Mitogen-activated protein kinase 1

Regulation
Renin activates (+) Renin Receptor

Function
Multifunctional protein which functions as a renin, prorenin cellular receptor and is involved in the assembly of the proton-transporting vacuolar (V)-ATPase protein pump (PubMed:12045255, PubMed:29127204). May mediate renin-dependent cellular responses by activating ERK1 and ERK2 (PubMed:12045255). By increasing the catalytic efficiency of renin in AGT/angiotensinogen conversion to angiotensin I, it may also play a role in the renin-angiotensin system (RAS) (PubMed:12045255). Probably by controlling the assembly of the V-ATPase pump and thus the acidification of the endo-lysosomal system, plays a role in many neuronal processes including synapse morphology and synaptic transmission (By similarity).